N-dodecanoylethanolamine (cpd41385) in ModelSEED biochemistry

formula C14H29NO2, charge 0; SMILES CCCCCCCCCCCC(=O)NCCO; InChIKey QZXSMBBFBXPQHI-UHFFFAOYSA-N

Synonyms: Amisol LME; Comperlan LM; Copramyl; Crillon LME; Cyclomide LM; Lauramide MEA; Lauridit LM; N-(2-hydroxyethyl)dodecanamide

ChEBI 85263

Formed in:
- H2O + N-dodecanoyl-1,2-di-(9Z-octadecenoyl)-sn-glycero-3-phosphoethanolamine <=> H+ + 1,2-(9Z-octadecenoyl)-sn-glycero-3-phosphate + N-dodecanoylethanolamine (rxn52111)
Consumed in:
- H2O + N-dodecanoylethanolamine <=> Aminoethanol + ddca (rxn52089)